5-HT1A-FGFR1 heteroreceptor complexes (to the left) and the 5-HT1A-5-HT2A isoreceptor (to the right) heteroreceptor complexes are illustrated
The Role of Central Serotonin Neurons and 5-HT Heteroreceptor Complexes in the Pathophysiology of Depression: A Historical Perspective and Future Prospects. Dasiel O. Borroto-Escuela, et al. Int J Mol Sci. 2021 Feb;22(4):1927. PMC7919680, Figure 1

The 5-HT1A-FGFR1 heteroreceptor complexes (to the left) and the 5-HT1A-5-HT2A isoreceptor (to the right) heteroreceptor complexes are illustrated. The term isoreceptor is used for the 5-HT1A-5-HT2A heteromer since the two types of 5-HT receptors are activated by the same transmitter (5-HT). They are in the plasma membrane of control rats (healthy). They are shown to be in balance with the corresponding homoreceptor complexes in the plasma membrane. The FGFR1 homoreceptor complex is presented as a dimer and this is also true also for the 5-HT1A and 5-HT2A homoreceptor complexes. The FGFR1 homoreceptor and the FGFR1 protomer in the heteroreceptor couple are all coupled to ERK1/2, a major signaling pathway for plasticity, via growth factor receptor-bound protein 2 (adaptor protein) and RAS protein. With a curved arrow and plus sign close to it, the allosteric enhancement by the 5-HT1A protomer of the FGFR1 protomer signaling over the GRB2-RAS-ERK1/2 signaling pathway is illustrated. The 5-HT1A receptor protomer is presented as a dimer. As a result, the FGFR1 activation by an FGFR1 agonist is increased, leading to enhanced neuroplasticity involving the ERC1/2 pathway []. The 5-HT1A protomer in the heteroreceptor complex mainly signals via Gi/o to inhibit AC activity, like the 5-HT1A homoreceptor, as indicated. The other 5-HT1A-FGFR1 heteromer instead is used to illustrate how the FGFR1 protomer linked to GRB2 upon activation can reduce the coupling of the 5-HT1A protomer to the GIRK channel via an inhibitory allosteric interaction in the heterocomplex. The detailed molecular mechanism is unknown, but the result is an allosteric brake of the 5-HT1AR-induced opening of the GIRK channels. In the dorsal raphe, it leads to an inability of the 5-HT1A auto-receptor to hyperpolarize the dorsal raphe neurons and an increased firing of the dorsal raphe serotonin neurons can develop, leading to antidepressant actions. In the right part of the figure, the 5-HT1A-5-HT2A heteromer is shown as a heterodimer. It is illustrated that the 5-HT2A protomer via an inhibitory allosteric receptor–receptor interaction can reduce its signaling over the Gi/o-AC-PKA pathway. This leads to a dominance of 5-HT2A signaling with depressive effects []. The figure especially illustrates how allosteric inhibitory or facilitatory allosteric receptor–receptor interactions among the receptor protomer of the complex can produce antidepressant or depressive events which can help determine if antidepressant or depressive effects develop.
